S-adenosyl-L-methionine cycle (PW002080)

Organism: Escherichia coli K-12 MG1655
Source: ECMDB

Proteins:
5'-methylthioadenosine/S-adenosylhomocysteine nucleosidase (mtnN, b0159, P0AF12); Methionine synthase (metH, b4019, P13009); S-adenosylmethionine synthase (metK, b2942, P0A817); S-ribosylhomocysteine lyase (luxS, b2687, P45578)

Metabolites:
S-ribosyl-L-homocysteine; 5-Methyltetrahydrofolic acid; Adenine; Adenosine triphosphate; Betaine; Homocysteine; Hydrogen ion; L-Methionine; N,N-Dimethylglycine; Phosphate; S-Adenosylhomocysteine; Tetrahydrofolic acid; Water; autoinducer 2

Reactions of these enzymes among the pathway's metabolites:
1. S-Adenosylhomocysteine + Water => Adenine; enzyme: 5'-methylthioadenosine/S-adenosylhomocysteine nucleosidase (mtnN)
2. S-Adenosylhomocysteine + Water => Adenine + S-ribosyl-L-homocysteine; enzyme: 5'-methylthioadenosine/S-adenosylhomocysteine nucleosidase (mtnN)
3. S-ribosyl-L-homocysteine => Homocysteine + autoinducer 2; enzyme: S-ribosylhomocysteine lyase (luxS)
4. 5-Methyltetrahydrofolic acid + Homocysteine => Tetrahydrofolic acid + L-Methionine; enzyme: Methionine synthase (metH)
5. L-Methionine + Water + Adenosine triphosphate => Phosphate + Pyrophosphate; enzyme: S-adenosylmethionine synthase (metK)